ZDB-PUB-180807-6 signaling pkd2 slc25a25b
GO-CAM causal activity model. Organism: Danio rerio.
Gene products: pkd2, slc25a25b

Activities:
1. activity of slc25a25b [PMID 30080851]
   is causally upstream of or within left/right pattern formation [PMID 30080851]

2. activity of pkd2 [PMID 30080851]
   is causally upstream of or within left/right pattern formation [PMID 30080851]